MetaCyc pathway: ajmaline and sarpagine biosynthesis

31 reactions in ModelSEED biochemistry, ordered through shared intermediates.

1. rxn02704 | Strictosidine beta-D-glucohydrolase | H2O + Strictosidine => D-Glucose + Strictosidine aglycone | EC 3.2.1.105; dG'0 -3.2 +/- 0.4 kcal/mol (eQuilibrator)
2. rxn24705 | RXN-8223.c | Strictosidine aglycone <=> H2O + 4,21-Dehydrogeissoschizine
3. rxn02722 | Geissoschizine:NADP+ 4,21-oxidoreductase | NADP + Geissoschizine <=> NADPH + 4,21-Dehydrogeissoschizine | EC 1.3.1.36
4. rxn04060 | 10-deoxysarpagine:NADP+ oxidoreductase | NADP + Sarpagan-17-ol <=> NADPH + H+ + Vellosimine | EC 1.1.1.273
5. rxn04061 | 10-deoxysarpagine,NADPH:oxygen oxidoreductase (10-hydroxylating) | NADPH + O2 + 2 H+ + Sarpagan-17-ol => H2O + NADP + Sarpagine | EC 1.14.13.91
6. rxn04062 | R05829 | Geissoschizine <=> 2 H+ + Polyneuridine aldehyde
7. rxn04058 | polyneuridine aldehyde hydrolase (decarboxylating) | H2O + Polyneuridine aldehyde <=> CO2 + Methanol + 16-Epivellosimine | EC 3.1.1.78
8. rxn04059 | R05826 | 16-Epivellosimine <=> Vellosimine
9. rxn04109 | 17-O-acetylnorajmaline:NADP+ oxidoreductase | NADP + 17-O-Acetylnorajmaline <=> NADPH + H+ + 1,2-Dihydrovomilenine | EC 1.3.1.73
10. rxn04108 | 1,2-dihydrovomilenine:NADP+ oxidoreductase | NADP + 1,2-Dihydrovomilenine <=> NADPH + H+ + Vomilenine | EC 1.5.1.32
11. rxn04112 | UDP-glucose:vomilenine 21-O-beta-D-glucosyltransferase | UDP-glucose + Vomilenine <=> UDP + H+ + Raucaffricine | EC 2.4.1.219
12. rxn02631 | Raucaffricine beta-D-glucohydrolase | H2O + Raucaffricine <=> D-Glucose + Vomilenine | EC 3.2.1.125
13. rxn17568 | UDPG:vomilenine 21-beta-D-glucosyltransferase | Vomilenine + UDP-GLUCOSE <=> UDP + H+ + Raucaffricine | EC 2.4.1.219
14. rxn15419 | Raucaffricine beta-D-glucohydrolase | H2O + Raucaffricine <=> beta-D-Glucose + Vomilenine | EC 3.2.1.125
15. rxn15431 | Strictosidine beta-D-glucohydrolase | H2O + Strictosidine <=> beta-D-Glucose + Strictosidine aglycone | EC 3.2.1.105; dG'0 -3.1 +/- 0.5 kcal/mol (eQuilibrator)
16. rxn04110 | 17-O-acetylnorajmaline O-acetylhydrolase | H2O + 17-O-Acetylnorajmaline <=> Acetate + H+ + Norajmaline | EC 3.1.1.80
17. rxn24703 | RXN-8221.c | Norajmaline <=> Ajmaline
18. rxn17103 | 10-deoxysarpagine,NADPH:oxygen oxidoreductase (10-hydroxylating) | O2 + 2 H+ + Sarpagan-17-ol + NADH-P-OR-NOP <=> H2O + Sarpagine + NAD-P-OR-NOP | EC 1.14.13.91
19. rxn24701 | RXN-8219.c | 17-O-Acetylnorajmaline <=> acetylajmaline
20. rxn24704 | RXN-8222.c | acetylajmaline <=> Ajmaline
21. rxn24702 | RXN-8220.c | 17-O-Acetylnorajmaline <=> Norajmaline
22. rxn48504 | unnamed reaction | S-Adenosyl-L-methionine + Norajmaline <=> S-Adenosyl-homocysteine + ajmaline
23. rxn35623 | 10-deoxysarpagine,NADPH:oxygen oxidoreductase (10-hydroxylating) | NADH + O2 + 2 H+ + Sarpagan-17-ol => H2O + NAD + Sarpagine | EC 1.14.13.91
24. rxn42107 | unnamed reaction | O2 + Sarpagan-17-ol + Reduced flavin <=> H2O + Sarpagine + Flavin | EC 1.14.14.136
25. rxn42421 | unnamed reaction | NADP + Geissoschizine => NADPH | EC 1.3.1.36
26. rxn43387 | unnamed reaction | S-Adenosyl-L-methionine + 17-O-Acetylnorajmaline <=> S-Adenosyl-homocysteine + 17-O-Acetylajmaline
27. rxn40834 | unnamed reaction | H2O + 17-O-Acetylajmaline <=> Acetate + H+ + ajmaline | EC 3.1.1.80
28. rxn46978 | unnamed reaction | Geissoschizine + Acceptor <=> Polyneuridine aldehyde + Donor-H2
29. rxn04106 | acyl-CoA:16-epivellosimine O-acetyltransferase (cyclizing) | Acetyl-CoA + 16-Epivellosimine <=> CoA + Vinorine | EC 2.3.1.160
30. rxn04107 | vinorine ,NADPH:oxygen oxidoreductase (21a-hydroxylating) | NADPH + O2 + H+ + Vinorine => H2O + NADP + Vomilenine | EC 1.14.13.75
31. rxn41250 | unnamed reaction | O2 + Vinorine + Reduced flavin <=> H2O + H+ + Vomilenine + Flavin | EC 1.14.14.104

Classes: Terpenoid Alkaloid Biosynthesis; Indole Alkaloid Biosynthesis; Alkaloid Biosynthesis; Nitrogen-Containing Secondary Compound Biosynthesis; Terpenoid Biosynthesis; Secondary Metabolite Biosynthesis